Lithocholic Acid
Oryzias latipes, Comparative Toxicogenomics Database, MeSH D008095

Interactions in context:
- Lithocholic Acid binds to and results in increased activity of VDRA protein (PMID 21291553)
